CYP3A7, cytochrome P450, family 3, subfamily A, polypeptide 7 (Macaca mulatta)
============================================================

Lipid-related gene in the LIPID MAPS Proteome Database (LMP013987). Gene ID 100144394. UniProt B1NL86.

Alternate names: cytochrome P450 3A7;
Map Location: chromosome:3
KEGG pathways: Chemical carcinogenesis; Metabolic pathways; Retinol metabolism; Steroid hormone biosynthesis
GO function: heme binding (IEA); iron ion binding (IEA); oxidoreductase activity, acting on paired donors, with incorporation or reduction of molecular oxygen, reduced flavin or flavoprotein as one donor, and incorporation of one atom of oxygen (IEA)
Domains: Cytochrome P450; Cytochrome P450, E-class, CYP3A; Cytochrome P450, E-class, group II; Cytochrome P450, conserved site